Pathway figure: MAPK signaling pathway mapping
Paper: Discovering semantic features in the literature: a foundation for building functional associations. Monica Chagoyen, et al. BMC Bioinformatics. 2006;7:41-41. PMC1386711, F4
Text mining of the figure suggests these Homo sapiens genes: OPA1, CDC42, SELL, FUS, FAR1

Caption: MAPK signaling pathway mapping. Subset of genes in cluster K (colored in pink) mapped onto the MAPK signaling pathway diagram for S. cerevisiae (04010sce pathway), as provided in the KEGG PATHWAY database [37].
